MICAL2 (Homo sapiens): relations recorded in PhosphoSitePlus

MICAL2 has its phosphorylation controlled by ABL2 [PMID 34750518].